a 6-methylheptanoyl-[acp] (cpd48541) in ModelSEED biochemistry

formula C22H40N3O9PR2S, charge 0; SMILES *[NH2+][C@@H](COP(=O)([O-])OCC(C)(C)[C@@H](O)C(=O)NCCC(=O)NCCSC(=O)CCCCC(C)C)C(*)=O

MetaCyc 6-Methylheptanoyl-ACPs

Consumed in:
- NADP + a 6-methylheptanoyl-[acp] <=> NADPH + H+ + a (2E)-6-methylhept-2-enoyl-[acp] (rxn57453)
- Malonyl-acyl-carrierprotein- + a 6-methylheptanoyl-[acp] <=> CO2 + ACP + an 8-methyl-3-oxononanoyl-[acp] (rxn57735)
- NAD + a 6-methylheptanoyl-[acp] <=> NADH + H+ + a (2E)-6-methylhept-2-enoyl-[acp] (rxn58069)